Equation: (2R)-3-phosphoglycerate + NAD(+) = 3-phosphooxypyruvate + NADH + H(+)
Left side:
- (2R)-3-phosphoglycerate [3-phosphonato-D-glycerate(3−)]: CHEBI:58272; formula C3H4O7P, charge -3; SMILES O=C([O-])[C@H](O)COP(=O)([O-])[O-]
- NAD(+) [NAD(1−)]: CHEBI:57540; formula C21H26N7O14P2, charge -1; SMILES NC(=O)c1ccc[n+]([C@@H]2O[C@H](COP(=O)([O-])OP(=O)([O-])OC[C@H]3O[C@@H](n4cnc5c(N)ncnc54)[C@H](O)[C@@H]3O)[C@@H](O)[C@H]2O)c1
Right side:
- 3-phosphooxypyruvate [3-phosphonatooxypyruvate(3−)]: CHEBI:18110; formula C3H2O7P, charge -3; SMILES O=C([O-])C(=O)COP(=O)([O-])[O-]
- NADH [NADH(2−)]: CHEBI:57945; formula C21H27N7O14P2, charge -2; SMILES NC(=O)C1=CN([C@@H]2O[C@H](COP(=O)([O-])OP(=O)([O-])OC[C@H]3O[C@@H](n4cnc5c(N)ncnc54)[C@H](O)[C@@H]3O)[C@@H](O)[C@H]2O)C=CC1
- H(+) [hydron]: CHEBI:15378; formula H, charge 1; SMILES [H+]
Reaction SMILES (left to right): O=C([O-])[C@H](O)COP(=O)([O-])[O-].NC(=O)C1=CC=C[N+]([C@@H]2O[C@H](COP(=O)([O-])OP(=O)([O-])OC[C@H]3O[C@@H](N4C=NC5=C4N=CN=C5N)[C@H](O)[C@@H]3O)[C@@H](O)[C@H]2O)=C1>>O=C([O-])C(=O)COP(=O)([O-])[O-].NC(=O)C1=CN([C@@H]2O[C@H](COP(=O)([O-])OP(=O)([O-])OC[C@H]3O[C@@H](N4C=NC5=C4N=CN=C5N)[C@H](O)[C@@H]3O)[C@@H](O)[C@H]2O)C=CC1.[H+]
Status: approved, chemically balanced.

Enzymes curated in Swiss-Prot (29 proteins, 26 organisms):
- Arabidopsis thaliana (Mouse-ear cress): PGDH2 (O04130; experimental; PMID:24368794, PMID:9867856); PGDH1 (O49485; experimental; PMID:24368794); PGDH3 (Q9LT69; experimental; PMID:24368794)
- Escherichia coli (strain K12): serA (P0A9T0; experimental; PMID:8550422)
- Homo sapiens (Human): PHGDH (O43175; experimental; PMID:11751922)
- Rattus norvegicus (Rat): Phgdh (O08651; experimental; PMID:9163325)
- Archaeoglobus fulgidus (strain ATCC 49558 / DSM 4304 / JCM 9628 / NBRC 100126 / VC-16): serA (O29445)
- Bacillus subtilis (strain 168): serA (P35136; by similarity)
- Bos taurus (Bovine): PHGDH (Q5EAD2; by similarity)
- Dictyostelium discoideum (Social amoeba): serA (Q54UH8; by similarity)
- Escherichia coli O157:H7: serA (P0A9T2; by similarity)
- Escherichia coli O6:H1 (strain CFT073 / ATCC 700928 / UPEC): serA (P0A9T1; by similarity)
- Haemophilus influenzae (strain ATCC 51907 / DSM 11121 / KW20 / Rd): serA (P43885; by similarity)
- Macaca fascicularis (Crab-eating macaque) (Cynomolgus monkey): PHGDH (Q60HD7; by similarity)
- Methanocaldococcus jannaschii (strain ATCC 43067 / DSM 2661 / JAL-1 / JCM 10045 / NBRC 100440) (Methanococcus jannaschii): serA (Q58424)
- Methanothermobacter thermautotrophicus (strain ATCC 29096 / DSM 1053 / JCM 10044 / NBRC 100330 / Delta H) (Methanobacterium thermoautotrophicum): serA (O27051)
- Mus musculus (Mouse): Phgdh (Q61753; by similarity)
- Mycobacterium bovis (strain ATCC BAA-935 / AF2122/97): serA (P0A545; by similarity)
- Mycobacterium leprae (strain TN): serA (O33116; by similarity)
- Mycobacterium tuberculosis (strain ATCC 25618 / H37Rv): serA (P9WNX3; by similarity)
- Mycobacterium tuberculosis (strain CDC 1551 / Oshkosh): serA (P9WNX2; by similarity)
- Pan troglodytes (Chimpanzee): PHGDH (A5A6P1; by similarity)
- Pongo abelii (Sumatran orangutan) (Pongo pygmaeus abelii): PHGDH (Q5R7M2; by similarity)
- Saccharomyces cerevisiae (strain ATCC 204508 / S288c) (Baker's yeast): SER3 (P40054); SER33 (P40510)
- Schizosaccharomyces pombe (strain 972 / ATCC 24843) (Fission yeast): SPCC364.07 (P87228)
- Shigella flexneri: serA (P0A9T3; by similarity)
- Sus scrofa (Pig): PHGDH (A5GFY8; by similarity)
- Synechocystis sp. (strain ATCC 27184 / PCC 6803 / Kazusa): serA (P73821; by similarity)

Literature: PMID:8550422, PMID:25406093

Enzyme classification: EC 1.1.1.95, phosphoglycerate dehydrogenase
Gene Ontology function: GO:0004617 phosphoglycerate dehydrogenase activity
Cross-references: Reactome R-HSA-977348.5; EcoCyc PGLYCDEHYDROG-RXN; MetaCyc PGLYCDEHYDROG-RXN; KEGG R01513
Rhea entry RHEA:12641.
